lupulon
Homo sapiens, Comparative Toxicogenomics Database, MeSH C008299

Lupulon results in increased expression of protein:
- FAS, FASLG, TNFRSF10A, TNFRSF10B (PMID 17434926)

Lupulon affects the expression of protein:
- BAX, BCL2 (PMID 17434926)

Effects on cell and tissue processes:
- lupulon results in increased negative regulation of mitochondrial membrane potential, in Colon, Cell Line, Tumor (PMID 17434926)
- lupulon results in increased positive regulation of apoptotic process, in Colon, Cell Line, Tumor (PMID 17434926)
